EC 2.7.4.6: nucleoside-diphosphate kinase (BRENDA) (part 2 of 14)
Reaction: ATP + nucleoside diphosphate = ADP + nucleoside triphosphate

Protein (continued):
- ndk (Q1QTL2); Chromohalobacter salexigens, Chromohalobacter salexigens DSM 3043 [Tokunaga 2010]
- ndk (Q1QTL2) (gene ndk); Chromohalobacter salexigens, Chromohalobacter salexigens DSM 3043 [Tokunaga 2014]
- ndk (Q2SWE7); Burkholderia thailandensis, Burkholderia thailandensis ATCC 700388 [Lim 2020]
- ndk (Q58661); Methanocaldococcus jannaschii, Methanocaldococcus jannaschii DSM 2661 [Min 2000]
- ndk (Q59636) (and mutant strains, overview, gene ndk); Pseudomonas aeruginosa [Kim 2014]
- NDK (Q5UQL3); Acanthamoeba polyphaga Mimivirus [Jeudy 2009]
- ndk (Q81SV8); Bacillus anthracis [Misra 2007, Misra 2009]
- ndk (Q83WH5); Halomonas sp. #593, Halomonas sp., Halomonas sp. 593 [Yonezawa 2003, Tokunaga 2008b, Arai 2012, Tokunaga 2014, Lim 2020]
- ndk (Q83WH5) (gene ndk); Halomonas sp. #593 [Tokunaga 2008a]
- ndk (Q8ZWY4); Pyrobaculum aerophilum, Pyrobaculum aerophilum DSM 7523 [Pédelacq 2005]
- ndk (Q9PIG7) (serotype O:2); Campylobacter jejuni subsp. jejuni, Campylobacter jejuni subsp. jejuni ATCC 700819 [Lim 2020]
- ndk-1 (Q9UUY8); Neurospora crassa [Wang 2007]
- NDK1 (P39207); Arabidopsis thaliana [Dorion 2018]
- ndk1 (Q7Z8P9); Aspergillus fumigatus, Aspergillus fumigatus Af293, Aspergillus fumigatus ATCC MYA-4609 [Hu 2019, Nguyen 2020]
- ndkA (P9WJH7); Mycobacterium tuberculosis, Mycobacterium tuberculosis H37Rv [Kumar 2005, Georgescauld 2013]
- ndkC-1 (P22887); Dictyostelium discoideum [Gonin 1999, Admiraal 1999, Kreimeyer 2001]
- NDKR (Q07661); Oryza sativa [Huang 2005]
- NDPK (A2TLM3) (gene Cf-ndpk); Azumapecten farreri [Shi 2008]
- ndpk (Q9SP13) (L. cv Oregon sugarpod); Pisum sativum [Johansson 2004]
- NDPK1 (P47922), NDPK2 (P47923) (NDPK1 (P47922): NDPK1; NDPK2 (P47923): NDPK2); Pisum sativum [Hammargren 2007b]
- NDPK2 (O64903); Arabidopsis thaliana [Shen 2008]
- NDPK2 (O64903) (isozyme NDPK2); Arabidopsis thaliana [Tang 2008]
- NDPK2 (P47923) (two mature isoforms of NDPK2 in plastids); Pisum sativum [Sharma 2007]
- NDPK3 (O49203), NDPK2 (O64903), NDK1 (P39207); Arabidopsis thaliana [Luzarowski 2017]
- NME1 (P15531); Homo sapiens [Mocan 2007]
- NME1 (P15531) (additionally displays histidine kinase activity, EC 2.7.13.3); Homo sapiens [Adam 2020]
- NME1 (P15531) (eight NDPKB isozymes); Homo sapiens [Wieland 2007]
- NME2 (P22392) (gene NME2); Homo sapiens [Borthwick 2016]
- nme2 (P85280) (isozyme NDK B); Merluccius merluccius [Carrera 2007]
- nme2 (P85281) (isozyme NDK B); Merluccius capensis [Carrera 2007]
- nme2 (P85283) (isozyme NDK B); Merluccius polli [Carrera 2007]
- nme2 (P85284) (isozyme NDK B); Merluccius paradoxus [Carrera 2007]
- nme2 (P85285) (isozyme NDK B); Merluccius hubbsi [Carrera 2007]
- nme2 (P85286) (isozyme NDK B); Merluccius gayi [Carrera 2007]
- nme2 (P85287) (isozyme NDK B); Merluccius australis polylepis [Carrera 2007]
- nme2 (P85288) (isozyme NDK B); Merluccius australis australis [Carrera 2007]
- nme2 (P85289) (isozyme NDK B); Merluccius productus [Carrera 2007]
- nme2 (P85290) (isozyme NDK B); Merluccius bilinearis [Carrera 2007]
- Nme2 (Q01768); Mus musculus [Gross 2017]
- NME4 (O00746); Homo sapiens [Schlattner 2009, Lacombe 2018]
- NME4 (O00746) (gene NME4 encoding isozyme NDPK-D); Homo sapiens [Tokarska-Schlattner 2008]
- NME4 (P87355) (mitochondrial isoform); Columba livia [Lambeth 1997]
- Nme4 (Q9WV84); Mus musculus [Lacombe 2018]
- Os12g0548300 (Q0IMS5); Oryza sativa Japonica Group [Zhou 2017]
- PNDK2 (C0STY5), PNDK3 (C0STY7), RPNDK3 (C0STY8) (paraquat-resistant line R3-1; PNDK2 (C0STY5): isoform NDPK2; cultivar Alaska; PNDK3 (C0STY7): isoform NDPK3; cultivar Alaska; RPNDK3 (C0STY8): isoform NDPK3; paraquat-resistant line R3-1); Pisum sativum [Haque 2010]
- Q3Y5A4 (isoform NDPK1, strongly regulated by the NTP/NDP ratio); Solanum chacoense [Dorion 2006]
- Q401C6; Haloarcula sinaiiensis [Yamamura 2009]
- Q4E256; Trypanosoma cruzi, Trypanosoma cruzi CL Brener [Los Milagros Camara 2017, Reigada 2020]
- Q4E256 (gene TcCLB.508707.200); Trypanosoma cruzi, Trypanosoma cruzi CL Brener [Pereira 2014]
- Q4E256 (multiple enzyme isoforms); Trypanosoma cruzi strain CL Brener [Miranda 2008a]
- Q4E256, Tc00.1047053508461.400 (Q4E4R9); Trypanosoma cruzi [Miranda 2008b]
- Q9DFL9 (isozyme NDK B; isozyme NDK B); Gillichthys mirabilis [Carrera 2007]
- Q9U1E1 (expression in Escherichia coli); Leishmania major [de Oliveira 2006]

Reaction and mechanism:
- ATP + nucleoside diphosphate = ADP + nucleoside triphosphate (isozyme NDPKB shows a ping-pong phospho-transfer mechanism, salt and nucleotide dependent NDPKB assembly is dynamic and requires its catalytic activity); Homo sapiens [Morin-Leisk 2008]
- ATP + nucleoside diphosphate = ADP + nucleoside triphosphate (mechanism); Bos taurus, Dictyostelium discoideum, Homo sapiens [Colomb 1972a, Schneider 2001, Schaertl 1998, Chen 2003, Admiraal 1999]
- ATP + nucleoside diphosphate = ADP + nucleoside triphosphate (mechanism, role of 3-OH moiety of nucleotide); Homo sapiens [Bourdais 1996]
- ATP + nucleoside diphosphate = ADP + nucleoside triphosphate (overview on mechanism); Drosophila melanogaster, Homo sapiens, Rattus norvegicus, Bos taurus, Dictyostelium discoideum, Myxococcus xanthus [Janin 2002]
- ATP + nucleoside diphosphate = ADP + nucleoside triphosphate (phosphoenzyme intermediate with 2-4 mol phosphate per mol of enzyme); Homo sapiens, Saccharomyces cerevisiae, Pisum sativum [Parks 1973]
- ATP + nucleoside diphosphate = ADP + nucleoside triphosphate (ping pong mechanism with formation of an enzyme intermediate phosphorylated at His118); Rattus norvegicus, Homo sapiens [Wieland 2007]
- ATP + nucleoside diphosphate = ADP + nucleoside triphosphate (the catalytic mechanism involves a phosphoenzyme intermediate); Xenopus laevis, Spinacia oleracea, Salmonella enterica subsp. enterica serovar Typhimurium, Homo sapiens [Buczynski 1990, Nomura 1991, Ingraham 1978, Agarwal 1978]
- ATP + nucleoside diphosphate = ADP + nucleoside triphosphate (the reaction catalyzed by NDK starts with the transfer of a phosphate from ATP to His117. ADP is then released and the acceptor nucleoside diphosphate is bound and phosphorylated. Nucleotide phosphates are coordinated by a network of basic Arg and His residues, and a polar Thr. All NDKs follow a ping-pong enzymatic mechanism involving a phosphorylated histidine residue in the active site); Penaeus vannamei [Lopez-Zavala 2014]
- ATP + nucleoside diphosphate = ADP + nucleoside triphosphate (two-step ping-pong mechanism); Thermus thermophilus [Takeishi 2003]

Natural substrates and products:
- In addition to the receptor-induced GDP/GTP exchange, G protein alpha subunits can be activated by a phosphate transfer via a plasma membrane-associated complex of NDPK B and G protein betagamma-dimers, Gbetagamma, requiring the intermediate phosphorylation of His266, the histidine kinase activity of NDPK B for Gbeta is important for the receptor-independent regulation of cAMP synthesis and contractility in intact cardiomyocytes, overview; Rattus norvegicus [Hippe 2007]
- MDA-MB-435S cell-secreted NDPK-B supports tumour formation by modulating ATP levels locally to activate endothelial cell P2Y receptor-mediated angiogenesis, overview; Homo sapiens [Rumjahn 2007]
- NDK-1 plays an important role in protecting conidial viability under light stress in Neurospora crassa; Neurospora crassa [Wang 2007]
- NDPK co-immunoprecipitates reciprocally with AMP-activated kinase and is co-localised with this enzyme in human airways; Mus musculus, Homo sapiens, Ovis aries [Treharne 2009]
- NDPK is involved in multiple signaling pathways in mammalian systems, including G-protein signaling. Physical interaction between NDPK2 and small G proteins, as well as the heterotrimeric G protein GPA1. NDPK2 can stimulate their GTPase activities, but the dimeric form of NDPK2 is also unable to enhance the GTPase activities of both Pra2 and Pra3, the role oligomeric states may play in the interaction of NDPK2 with small G proteins; Arabidopsis thaliana [Shen 2008]
- NDPK2 is a H2O2 signaling protein that performs autophosphorylation. NDPK2 and H2O2 are involved in salt resistance, overview; Arabidopsis thaliana [Verslues 2007]
- NDPKA is a housekeeping enzyme essential for the synthesis of nonadenine nucleoside and deoxynucleoside 5'-triphosphate; Homo sapiens [Mocan 2007]
- NdK is a stable enzyme capable of decreasing extracellular ATP levels; Leishmania amazonensis, Leishmania amazonensis LV78 [Kolli 2008]
- catalyzes cleavage of single strand DNA, oligonucleotide P1 used for experiments; Mycobacterium tuberculosis, Mycobacterium tuberculosis H37Rv [Kumar 2005]
- critical role of the two amino acid residues, E134 and E135, at the carboxy-terminal region of NDK in determining the halophilic characteristics of the protein, overview; Halomonas sp. #593 [Tokunaga 2008b]
- enzyme is involved in receptor-independent regulation of cAMP synthesis and contractility in intact cardiomyocytes and has histidine kinase activity for phosphorylation of G protein subunit beta phosphorylation at H266; Rattus norvegicus [Hippe 2007]
- key enzyme involved in the homeostasis of nucleoside triphosphates; Pisum sativum [Sharma 2007]
- kinetic parameters and regulation mechanisms of NDPK1 and NDPK2, overview; Trypanosoma cruzi strain CL Brener [Miranda 2008a]
- nucleoside diphosphate kinase B forms a functional complex with cell surface CFTR, binding analysis using peptide NDPK-B 36-54 (V36AMKFLRAS44EEHLKQHYID54), this region of NDPK-B, may constitute a key NDPK-B interaction domain for CFTR, the nucleotide binding domain 1 (NBD1, aa 351-727) of CFTR constitutes an NDPK-B interaction site with CFTR, surface plasmon resonance and NDPK-B and NBD1 protein-protein docking analysis; Homo sapiens [Borthwick 2016]
- nucleoside diphosphate kinase is a housekeeping enzyme that maintains the intracellular levels of all (d)NTPs used in biosynthesis except ATP, but it also plays a significant role in signal transduction pathways involved in oxidative stress. The enzyme protects the plants against reactive ocygen species, heat, and salt stress, overview; Arabidopsis thaliana [Tang 2008]
- nucleoside diphosphate kinase is responsible for maintaining the nucleotide balance in the cell, but is also involved in regulatory functions that often are mediated via protein-protein interactions, differentially for adenylate kinase isozymes, overview; Pisum sativum [Johansson 2008]
- role of enzyme in dUTP detoxification to compensate for the absence of a dUTPase in Mimivirus; Acanthamoeba polyphaga Mimivirus [Jeudy 2006]
- the enzyme binds to and inactivates the small GTPase Rac1 in the macrophage. This results in the exclusion of the Rac1 binding partner p67phox from phagosomes containing bacteria- or enzyme-coated latex beads. Exclusion of p67phox is associated with a defect of both NOX2 assembly and production of reactive oxygen species in response to wild-type bacteria; Mycobacterium tuberculosis [Sun 2013]
- the enzyme catalyzes transfer of the gamma-phosphate from a nucleoside triphosphate, NTP, to a nucleoside diphosphate, NDP; Homo sapiens [Morin-Leisk 2008]
- the enzyme is involved in endoplasmic reticulum membranes structure formation, the mechanism of membrane extension involves direct lipid binding, as NDKB-bound phosphatidylinositol-4-phosphate, phosphatidylinositol-4,5-diphosphate, and phosphatidic acid. Binding to these anionic lipids requires clusters of basic residues on the surface of the NDKB hexamer. Amino acid changes in NDKB, that block lipid binding, also block endoplasmic reticulum network extension, overview; Rattus norvegicus [Baughman 2008]
- the enzyme's primary function is to maintain dNTP pools by converting deoxynucleotide diphosphates to triphosphates using ATP as the major phosphate donor; Bacillus anthracis [Misra 2007]
- the transfer of high energetic phosphate by NDPK and/or the beta subunit of G proteins can induce G protein activation. Interaction of nucleoside diphosphate kinase B with heterotrimeric G protein betagamma dimers influencing the G protein activation and stability, mechanism, detailed overview; Rattus norvegicus, Homo sapiens [Wieland 2007]
- ATP + ADP <=> ADP + ATP; Drosophila melanogaster [Qian 2014]
- ATP + CDP -> ADP + CTP (outer mitochondrial membrane-bound NDPK activity is involved in functional coupling to oxidative phosphorylation); Rattus norvegicus [Lipskaya 2008]
- ATP + dCDP <=> ADP + dCTP; Neurospora crassa [Wang 2007]
- ATP + dGDP <=> ADP + dGTP; Neurospora crassa [Wang 2007]
- ATP + dNDP -> ADP + dNTP (contributes to the maintenance of the cellular pools of all deoxynucleoside triphosphates); Mycobacterium tuberculosis, Mycobacterium tuberculosis H37Ra / ATCC 25177, Oryza sativa, Mycobacterium tuberculosis H37Rv [Tiwari 2004, Huang 2005, Kumar 2005]
- ATP + dTDP <=> ADP + dTTP; Trypanosoma cruzi strain CL Brener, Neurospora crassa [Miranda 2008a, Wang 2007]
- ATP + GDP -> ADP + GTP; Homo sapiens [Morin-Leisk 2008]
- ATP + GDP -> ADP + GTP (an essential function of NDP kinase in ROS is phosphorylation of GDP to GTP, which is crucial for providing the functional cycle of transducin independently of its activation); Rattus norvegicus [Orlov 2007]
- ATP + GDP <=> ADP + GTP; Drosophila melanogaster [Qian 2014]
- ATP + NDP -> ADP + NTP; Homo sapiens, Plasmodium falciparum, Plasmodium falciparum FCR-3, Haloarcula sinaiiensis, Haloarcula quadrata, Acanthamoeba polyphaga Mimivirus, Trypanosoma cruzi, Bacillus anthracis, Mycobacterium tuberculosis [Rumjahn 2007, Kandeel 2009, Yamamura 2009, Jeudy 2009, Miranda 2008b, Misra 2009, Sun 2010]
- ATP + NDP -> ADP + NTP (MgATP promotes correct folding and association); Homo sapiens [Mocan 2007]
- ATP + NDP -> ADP + NTP (contributes to the maintenance of the cellular pools of all nucleoside triphosphates); Mycobacterium tuberculosis, Mycobacterium tuberculosis H37Ra / ATCC 25177 [Tiwari 2004]
- ATP + NDP -> ADP + NTP (contributes to the maintenance of the cellular pools of all nucleoside triphosphates, excreted enzyme enters the nucleus of HeLa and COS-1 cells and nicks chromosomal DNA in situ); Mycobacterium tuberculosis, Mycobacterium tuberculosis H37Rv [Kumar 2005]
- ATP + NDP -> ADP + NTP (contributes to the maintenance of the cellular pools of all nucleoside triphosphates, involved in coleoptile elongation and anaerobic stress response); Oryza sativa [Huang 2005]
- ATP + NDP -> ADP + NTP (contributes to the maintenance of the cellular pools of all nucleosides triphosphates); Thermus thermophilus, Thermus thermophilus HB8 / ATCC 27634 / DSM 579, Escherichia coli, Mycobacterium tuberculosis, Halobacterium salinarum, Halobacterium salinarum 4R, Brassica rapa subsp. oleifera [Takeishi 2003, Fischbach 2003, Kumar 2004, Ishibashi 2003, Shin 2004]
- ATP + NDP -> ADP + NTP (contributes to the maintenance of the cellular pools of all nucleosides triphosphates, NM23 metastasis suppressor involved in inactivation of oncogenic forms of Ras proteins); Homo sapiens [Fischbach 2003]
- ATP + NDP -> ADP + NTP (contributes to the maintenance of the cellular pools of all nucleosides triphosphates, broad substrate specificity, in plants involved in different signaling pathways); Pisum sativum [Johansson 2004]
- ATP + NDP -> ADP + NTP (contributes to the maintenance of the cellular pools of all nucleosides triphosphates, enzyme is able to specifically interact with proteins encoded by the bacteriophage T4); Escherichia coli [Shen 2004]
- ATP + NDP -> ADP + NTP (contributes to the maintenance of the cellular pools of all nucleosides triphosphates, extracellular enzyme contributes to ATP-induced cell death of macrophages); Mycobacterium tuberculosis, Mycobacterium tuberculosis H37Rv [Chopra 2003]
- ATP + NDP <=> ADP + NTP; Pisum sativum, Mycolicibacterium smegmatis, Mycolicibacterium smegmatis mc(2)155 / ATCC 700084 [Johansson 2008, Arumugam 2012]
- ATP + nucleoside diphosphate <=> ADP + nucleoside triphosphate; Acinetobacter baumannii [Sikarwar 2013]
- ATP + nucleoside diphosphate <=> ADP + nucleoside triphosphate (this reaction is a reversible phosphate transfer to both ribonucleoside and deoxyribonucleoside diphosphates using NTP as a phosphate donor to provide adequate nucleosides for RNA or DNA synthesis); Penaeus vannamei [Lopez-Zavala 2014]
- ATP + TDP <=> ADP + TTP; Pseudomonas sp., Halomonas sp. #593, Rattus norvegicus, Homo sapiens [Tokunaga 2008a, Tokarska-Schlattner 2008]
- ATP + UDP <=> ADP + UTP (NDPK regulates a variety of eukaryotic cellular activities including cell proliferation, development, and differentiation); Azumapecten farreri [Shi 2008]

References:
[Colomb 1972a] Colomb, M.G.; Chéruy, A.; Vignais, P.V. Nucleoside diphosphokinase from beef heart cytosol. I. Physical and kinetic properties (1972), Biochemistry, 11, 3370-3378.
[Buczynski 1990] Buczynski, G.; Potter, R.L. Nucleoside diphosphate kinase from Xenopus oocytes; partial purification and characterization (1990), Biochim. Biophys. Acta, 1041, 296-304.
[Nomura 1991] Nomura, T.; Fukui, T.; Ichikawa, A. Purification and characterization of nucleoside diphosphate kinase from spinach leaves (1991), Biochim. Biophys. Acta, 1077, 47-55.
[Ingraham 1978] Ingraham, J.L.; Ginther, C.L. Nucleoside diphosphokinase from Salmonella typhimurium (1978), Methods Enzymol., 51, 371-375.
[Agarwal 1978] Agarwal, R.P.; Robison, B.; Parks, R.E. Nucleoside diphosphokinase from human erythrocytes (1978), Methods Enzymol., 51, 376-386.
[Parks 1973] Parks, R.E.; Agarwal, R.P. Nucleoside diphosphokinases (1973), The Enzymes,3rd Ed. (Boyer,P. D. ,ed. ), 8, 307-333.
[Schneider 2001] Schneider, B.; Babolat, M.; Xu, Y.W.; Janin, J.; Veron, M.; Deville-Bonne, D. Mechanism of phosphoryl transfer by nucleoside diphosphate kinase pH dependence and role of the active site Lys16 and Tyr56 residues (2001), Eur. J. Biochem., 268, 1964-1971.
[Schaertl 1998] Schaertl, S.; Konrad, M.; Geeves, M.A. Substrate specificity of human nucleoside-diphosphate kinase revealed by transient kinetic analysis (1998), J. Biol. Chem., 273, 5662-5669.
[Gonin 1999] Gonin, P.; Xu, Y.; Milon, L.; Dabernat, S.; Morr, M.; Kumar, R.; Lacombe, M.L.; Janin, J.; Lascu, I. Catalytic mechanism of nucleoside diphosphate kinase investigated using nucleotide analogues, viscosity effects, and X-ray crystallography (1999), Biochemistry, 38, 7265-7272.
[Chen 2003] Chen, Y.; Gallois-Montbrun, S.; Schneider, B.; Veron, M.; Morera, S.; Deville-Bonne, D.; Janin, J. Nucleotide Binding to Nucleoside Diphosphate Kinases: X-ray Structure of Human NDPK-A in Complex with ADP and Comparison to Protein Kinases (2003), J. Mol. Biol., 332, 915-926.
[Lambeth 1997] Lambeth, D.O.; Mehus, J.G.; Ivey, M.A.; Milavetz, B.I. Characterization and cloning of a nucleoside-diphosphate kinase targeted to matrix of mitochondria in pigeon (1997), J. Biol. Chem., 272, 24604-24611.
[Bourdais 1996] Bourdais, J.; Biondi, R.; Sarfati, S.; Guerreiro, C.; Lascu, I.; Janin, J.; Veron, M. Cellular phosphorylation of anti-HIV nucleosides. Role of nucleoside diphosphate kinase (1996), J. Biol. Chem., 271, 7887-7890.
[Admiraal 1999] Admiraal, S.J.; Schneider, B.; Meyer, P.; Janin, J.; Veron, M.; Deville-Bonne, D.; Herschlag, D. Nucleophilic Activation by Positioning in Phosphoryl Transfer Catalyzed by Nucleoside Diphosphate Kinase (1999), Biochemistry, 38, 4701-4711.
[Yonezawa 2003] Yonezawa, Y.; Tokunaga, H.; Ishibashi, M.; Taura, S.; Tokunaga, M. Cloning, expression, and efficient purification in Escherichia coli of a halophilic nucleoside diphosphate kinase from the moderate halophile Halomonas sp. #593 (2003), Protein Expr. Purif., 27, 128-133.
[Kreimeyer 2001] Kreimeyer, A.; Schneider, B.; Sarfati, R.; Faraj, A.; Sommadossi, J.P.; Veron, M.; Deville-Bonne, D. NDP kinase reactivity towards 3TC nucleotides (2001), Antiviral Res., 50, 147-156.
[Janin 2002] Janin, J.; Deville-Bonne, D. Nucleoside-diphosphate kinase: structural and kinetic analysis of reaction pathway and phosphohistidine intermediate (2002), Methods Enzymol., 354, 118-134.
[Shen 2004] Shen, R.; Olcott, M.C.; Kim, J.; Rajagopal, I.; Mathews, C.K. Escherichia coli nucleoside diphosphate kinase interactions with T4 phage proteins of deoxyribonucleotide synthesis and possible regulatory functions (2004), J. Biol. Chem., 279, 32225-32232.
[Takeishi 2003] Takeishi, S.; Nakagawa, N.; Maoka, N.; Kihara, M.; Moriguchi, M.; Masui, R.; Kuramitsu, S. Crystallization and preliminary X-ray diffraction studies of nucleoside diphosphate kinase from Thermus thermophilus HB8 (2003), Acta Crystallogr. Sect. D, 59, 1843-1845.
[Fischbach 2003] Fischbach, M.A.; Settleman, J. Specific biochemical inactivation of oncogenic Ras proteins by nucleoside diphosphate kinase (2003), Cancer Res., 63, 4089-4094.
[Kumar 2004] Kumar, P.; Krishna, K.; Srinivasan, R.; Ajitkumar, P.; Varshney, U. Mycobacterium tuberculosis and Escherichia coli nucleoside diphosphate kinases lack multifunctional activities to process uracil containing DNA (2004), DNA Repair, 3, 1483-1492.
[Chopra 2003] Chopra, P.; Singh, A.; Koul, A.; Ramachandran, S.; Drlica, K.; Tyagi, A.K.; Singh, Y. Cytotoxic activity of nucleoside diphosphate kinase secreted from Mycobacterium tuberculosis (2003), Eur. J. Biochem., 270, 625-634.
[Tiwari 2004] Tiwari, S.; Kishan, K.V.; Chakrabarti, T.; Chakraborti, P.K. Amino acid residues involved in autophosphorylation and phosphotransfer activities are distinct in nucleoside diphosphate kinase from Mycobacterium tuberculosis (2004), J. Biol. Chem., 279, 43595-43603.
[Ishibashi 2003] Ishibashi, M.; Sakashita, K.; Tokunaga, H.; Arakawa, T.; Tokunaga, M. Activation of halophilic nucleoside diphosphate kinase by a non-ionic osmolyte, trimethylamine N-oxide (2003), J. Protein Chem., 22, 345-351.
[Huang 2005] Huang, J.Y.; Chang, T.; Chang, C.Y.; Chen, C.J. Crystal structure of nucleoside diphosphate kinase required for coleoptile elongation in rice (Oryza sativa L.) (2005), J. Struct. Biol., 150, 309-318.
[Shin 2004] Shin, D.H.; In, J.G.; Lim, Y.P.; Hasunuma, K.; Choi, K.S. Molecular cloning and characterization of nucleoside diphosphate (NDP) kinases from Chinese cabbage (Brassica campestris) (2004), Mol. Cells, 17, 86-94.
[Kumar 2005] Kumar, P.; Verma, A.; Saini, A.K.; Chopra, P.; Chakraborti, P.K.; Singh, Y.; Chowdhury, S. Nucleoside diphosphate kinase from Mycobacterium tuberculosis cleaves single strand DNA within the human c-myc promoter in an enzyme-catalyzed reaction (2005), Nucleic Acids Res., 33, 2707-2714.
[Johansson 2004] Johansson, M.; Mackenzie-Hose, A.; Andersson, I.; Knorpp, C. Structure and mutational analysis of a plant mitochondrial nucleoside diphosphate kinase. Identification of residues involved in serine phosphorylation and oligomerization (2004), Plant Physiol., 136, 3034-3042.
[Hippe 2007] Hippe, H.J.; Luedde, M.; Lutz, S.; Koehler, H.; Eschenhagen, T.; Frey, N.; Katus, H.A.; Wieland, T.; Niroomand, F. Regulation of cardiac cAMP synthesis and contractility by nucleoside diphosphate kinase B/G protein beta gamma dimer complexes (2007), Circ. Res., 100, 1191-1199.
[Jeudy 2006] Jeudy, S.; Claverie, J.M.; Abergel, C. The nucleoside diphosphate kinase from mimivirus: a peculiar affinity for deoxypyrimidine nucleotides (2006), J. Bioenerg. Biomembr., 38, 247-254.
[Sharma 2007] Sharma, R.; Soll, J.; Boelter, B. Import and localisation of nucleoside diphosphate kinase 2 in chloroplasts (2007), J. Plant Res., 120, 451-456.
[Dorion 2006] Dorion, S.; Matton, D.P.; Rivoal, J. Characterization of a cytosolic nucleoside diphosphate kinase associated with cell division and growth in potato (2006), Planta, 224, 108-124.
[de Oliveira 2006] de Oliveira, A.H.; Ruiz, J.C.; Cruz, A.K.; Greene, L.J.; Rosa, J.C.; Ward, R.J. Expression in E. coli and purification of the nucleoside diphosphate kinase b from Leishmania major (2006), Protein Expr. Purif., 49, 244-250.
[Misra 2007] Misra, G.; Aggarwal, A.; Mittal, S.; Singh, Y.; Ramachandran, R. Purification, crystallization and preliminary structural analysis of nucleoside diphosphate kinase from Bacillus anthracis (2007), Acta Crystallogr. Sect. F, 63, 1084-1086.
[Mocan 2007] Mocan, I.; Georgescauld, F.; Gonin, P.; Thoraval, D.; Cervoni, L.; Giartosio, A.; Dabernat-Arnaud, S.; Crouzet, M.; Lacombe, M.; Lascu, I. Protein phosphorylation corrects the folding defect of the neuroblastoma (S120G) mutant of human nucleoside diphosphate kinase A/Nm23-H1 (2007), Biochem. J., 403, 149-156.
[Orlov 2007] Orlov, N.I.a.; Ishijima, Y.; Orlov, D.N.; Orlova, T.G.; Burstein, E.A.; Kimura, N. Investigation of chimerical and tagged forms of recombinant rat nucleoside diphosphate kinases alpha and beta. Interaction with rhodopsin-transducin complex and thermal stability (2007), Biochemistry (Moscow), 72, 835-842.
[Lipskaya 2008] Lipskaya, T.Y.; Voinova, V.V. Mitochondrial nucleoside diphosphate kinase: mode of interaction with the outer mitochondrial membrane and proportion of catalytic activity functionally coupled to oxidative phosphorylation (2008), Biochemistry (Moscow), 73, 321-331.
[Shi 2008] Shi, X.Z.; Zhao, X.F.; Wang, J.X. Molecular cloning and analysis of function of nucleoside diphosphate kinase (NDPK) from the scallop Chlamys farreri (2008), Biochemistry (Moscow), 73, 686-692.
[Morin-Leisk 2008] Morin-Leisk, J.; Lee, T.H. Nucleotide-dependent self-assembly of nucleoside diphosphate kinase (NDPK) in vitro (2008), Biochim. Biophys. Acta, 1784, 2045-2051.
[Shen 2008] Shen, Y.; Han, Y.J.; Kim, J.I.; Song, P.S. Arabidopsis nucleoside diphosphate kinase-2 as a plant GTPase activating protein (2008), BMB Rep., 41, 645-650.
[Rumjahn 2007] Rumjahn, S.M.; Javed, M.A.; Wong, N.; Law, W.E.; Buxton, I.L. Purinergic regulation of angiogenesis by human breast carcinoma-secreted nucleoside diphosphate kinase (2007), Br. J. Cancer, 97, 1372-1380.
[Baughman 2008] Baughman, C.; Morin-Leisk, J.; Lee, T. Nucleoside diphosphate kinase B (NDKB) scaffolds endoplasmic reticulum membranes in vitro (2008), Exp. Cell Res., 314, 2702-2714.
[Miranda 2008a] Miranda, M.R.; Canepa, G.E.; Bouvier, L.A.; Pereira, C.A. Trypanosoma cruzi: multiple nucleoside diphosphate kinase isoforms in a single cell (2008), Exp. Parasitol., 120, 103-107.
[Tokunaga 2008a] Tokunaga, H.; Ishibashi, M.; Arisaka, F.; Arai, S.; Kuroki, R.; Arakawa, T.; Tokunaga, M. Residue 134 determines the dimer-tetramer assembly of nucleoside diphosphate kinase from moderately halophilic bacteria (2008), FEBS Lett., 582, 1049-1054.
[Tokarska-Schlattner 2008] Tokarska-Schlattner, M.; Boissan, M.; Munier, A.; Borot, C.; Mailleau, C.; Speer, O.; Schlattner, U.; Lacombe, M.L. The nucleoside diphosphate kinase D (NM23-H4) binds the inner mitochondrial membrane with high affinity to cardiolipin and couples nucleotide transfer with respiration (2008), J. Biol. Chem., 283, 26198-26207.
[Carrera 2007] Carrera, M.; Canas, B.; Pineiro, C.; Vazquez, J.; Gallardo, J.M. De novo mass spectrometry sequencing and characterization of species-specific peptides from nucleoside diphosphate kinase B for the classification of commercial fish species belonging to the family Merlucciidae (2007), J. Proteome Res., 6, 3070-3080.
[Kolli 2008] Kolli, B.K.; Kostal, J.; Zaborina, O.; Chakrabarty, A.M.; Chang, K.P. Leishmania-released nucleoside diphosphate kinase prevents ATP-mediated cytolysis of macrophages (2008), Mol. Biochem. Parasitol., 158, 163-175.
[Verslues 2007] Verslues, P.E.; Batelli, G.; Grillo, S.; Agius, F.; Kim, Y.S.; Zhu, J.; Agarwal, M.; Katiyar-Agarwal, S.; Zhu, J.K. Interaction of SOS2 with nucleoside diphosphate kinase 2 and catalases reveals a point of connection between salt stress and H2O2 signaling in Arabidopsis thaliana (2007), Mol. Cell. Biol., 27, 7771-7780.
[Wang 2007] Wang, N.; Yoshida, Y.; Hasunuma, K. Catalase-1 (CAT-1) and nucleoside diphosphate kinase-1 (NDK-1) play an important role in protecting conidial viability under light stress in Neurospora crassa (2007), Mol. Genet. Genomics, 278, 235-242.
[Wieland 2007] Wieland, T. Interaction of nucleoside diphosphate kinase B with heterotrimeric G protein betagamma dimers: consequences on G protein activation and stability (2007), Naunyn Schmiedebergs Arch. Pharmacol., 374, 373-383.
[Hammargren 2007b] Hammargren, J.; Sundstroem, J.; Johansson, M.; Bergman, P.; Knorpp, C. On the phylogeny, expression and targeting of plant nucleoside diphosphate kinases (2007), Physiol. Plant., 129, 79-89.
[Johansson 2008] Johansson, M.; Hammargren, J.; Uppsaell, E.; MacKenzie, A.; Knorpp, C. The activities of nucleoside diphosphate kinase and adenylate kinase are influenced by their interaction (2008), Plant Sci., 174, 192-199.
[Tokunaga 2008b] Tokunaga, H.; Arakawa, T.; Tokunaga, M. Engineering of halophilic enzymes: two acidic amino acid residues at the carboxy-terminal region confer halophilic characteristics to Halomonas and Pseudomonas nucleoside diphosphate kinases (2008), Protein Sci., 17, 1603-1610.
[Tang 2008] Tang, L.; Kim, M.D.; Yang, K.S.; Kwon, S.Y.; Kim, S.H.; Kim, J.S.; Yun, D.J.; Kwak, S.S.; Lee, H.S. Enhanced tolerance of transgenic potato plants overexpressing nucleoside diphosphate kinase 2 against multiple environmental stresses (2008), Transgenic Res., 17, 705-715.
[Schlattner 2009] Schlattner, U.; Tokarska-Schlattner, M.; Ramirez, S.; Brueckner, A.; Kay, L.; Polge, C.; Epand, R.F.; Lee, R.M.; Lacombe, M.L.; Epand, R.M. Mitochondrial kinases and their molecular interaction with cardiolipin (2009), Biochim. Biophys. Acta, 1788, 2032-2047.
[Kandeel 2009] Kandeel, M.; Miyamoto, T.; Kitade, Y. Bioinformatics, enzymologic properties, and comprehensive tracking of Plasmodium falciparum nucleoside diphosphate kinase (2009), Biol. Pharm. Bull., 32, 1321-1327.
[Yamamura 2009] Yamamura, A.; Ichimura, T.; Kamekura, M.; Mizuki, T.; Usami, R.; Makino, T.; Ohtsuka, J.; Miyazono, K.; Okai, M.; Nagata, K.; Tanokura, M. Molecular mechanism of distinct salt-dependent enzyme activity of two halophilic nucleoside diphosphate kinases (2009), Biophys. J., 96, 4692-4700.
[Jeudy 2009] Jeudy, S.; Lartigue, A.; Claverie, J.M.; Abergel, C. Dissecting the unique nucleotide specificity of mimivirus nucleoside diphosphate kinase (2009), J. Virol., 83, 7142-7150.
[Treharne 2009] Treharne, K.J.; Best, O.G.; Mehta, A. The phosphorylation status of membrane-bound nucleoside diphosphate kinase in epithelia and the role of AMP (2009), Mol. Cell. Biochem., 329, 107-114.
[Miranda 2008b] Miranda, M.R.; Canepa, G.E.; Bouvier, L.A.; Pereira, C.A. Trypanosoma cruzi nucleoside diphosphate kinase 1 (TcNDPK1) has a broad nuclease activity (2008), Parasitology, 135, 1661-1666.
[Misra 2009] Misra, G.; Aggarwal, A.; Dube, D.; Zaman, M.S.; Singh, Y.; Ramachandran, R. Crystal structure of the Bacillus anthracis nucleoside diphosphate kinase and its characterization reveals an enzyme adapted to perform under stress conditions (2009), Proteins, 76, 496-506.
[Tokunaga 2010] Tokunaga, H.; Izutsu, K.; Arai, S.; Yonezawa, Y.; Kuroki, R.; Arakawa, T.; Tokunaga, M. Dimer-tetramer assembly of nucleoside diphosphate kinase from moderately halophilic bacterium Chromohalobacter salexigens DSM3043: Both residues 134 and 136 are critical for the tetramer assembly (2010), Enzyme Microb. Technol., 46, 129-135.
[Arumugam 2012] Arumugam, M.; Ajitkumar, P. Histidine 117 in the His-Gly-Ser-Asp motif is required for the biochemical activities of nucleoside diphosphate kinase of Mycobacterium smegmatis (2012), Open Biochem. J., 6, 71-77.
[Haque 2010] Haque, M.E.; Yoshida, Y.; Hasunuma, K. ROS resistance in Pisum sativum cv. Alaska: the involvement of nucleoside diphosphate kinase in oxidative stress responses via the regulation of antioxidants (2010), Planta, 232, 367-382.
[Sun 2010] Sun, J.; Wang, X.; Lau, A.; Liao, T.Y.; Bucci, C.; Hmama, Z. Mycobacterial nucleoside diphosphate kinase blocks phagosome maturation in murine RAW 264.7 macrophages (2010), PLoS ONE, 5, e8769.
[Georgescauld 2013] Georgescauld, F.; Moynie, L.; Habersetzer, J.; Cervoni, L.; Mocan, I.; Borza, T.; Harris, P.; Dautant, A.; Lascu, I. Intersubunit ionic interactions stabilize the nucleoside diphosphate kinase of Mycobacterium tuberculosis (2013), PLoS ONE, 8, e57867.
[Arai 2012] Arai, S.; Yonezawa, Y.; Okazaki, N.; Matsumoto, F.; Tamada, T.; Tokunaga, H.; Ishibashi, M.; Blaber, M.; Tokunaga, M.; Kuroki, R. A structural mechanism for dimeric to tetrameric oligomer conversion in Halomonas sp. nucleoside diphosphate kinase (2012), Protein Sci., 21, 498-510.
[Min 2000] Min, K.; Song, H.K.; Chang, C.; Lee, J.Y.; Eom, S.H.; Kim, K.K.; Yu, Y.G.; Suh, S.W. Nucleoside diphosphate kinase from the hyperthermophilic archaeon Methanococcus jannaschii: overexpression, crystallization and preliminary X-ray crystallographic analysis (2000), Acta Crystallogr. Sect. D, 56, 1485-1487.
[Pédelacq 2005] Pédelacq, J.D.; Waldo, G.S.; Cabantous, S.; Liong, E.C.; Terwilliger, T.C. Structural and functional features of an NDP kinase from the hyperthermophile crenarchaeon Pyrobaculum aerophilum (2005), Protein Sci., 14, 2562-2573.
[Lopez-Zavala 2014] Lopez-Zavala, A.A.; Quintero-Reyes, I.E.; Carrasco-Miranda, J.S.; Stojanoff, V.; Weichsel, A.; Rudino-Pinera, E.; Sotelo-Mundo, R.R. Structure of nucleoside diphosphate kinase from pacific shrimp (Litopenaeus vannamei) in binary complexes with purine and pyrimidine nucleoside diphosphates (2014), Acta Crystallogr. Sect. F, 70, 1150-1154.
[Sikarwar 2013] Sikarwar, J.; Kaushik, S.; Sinha, M.; Kaur, P.; Sharma, S.; Singh, T.P. Cloning, expression, and purification of nucleoside diphosphate kinase from Acinetobacter baumannii (2013), Enzyme Res., 2013, 597028.
[Pereira 2014] Pereira, C.A.; Reigada, C.; Saye, M.; Digirolamo, F.A.; Miranda, M.R. Cytosolic Trypanosoma cruzi nucleoside diphosphate kinase generates large granules that depend on its quaternary structure (2014), Exp. Parasitol., 142, 43-50.
[Kim 2014] Kim, Y.J.; Lee, J.H.; Lee, Y.; Jia, J.; Paek, S.H.; Kim, H.B.; Jin, S.; Ha, U.H. Nucleoside diphosphate kinase and flagellin from Pseudomonas aeruginosa induce interleukin 1 expression via the Akt/NF-kappaB signaling pathways (2014), Infect. Immun., 82, 3252-3260.
[Tokunaga 2014] Tokunaga, H.; Arakawa, T.; Tokunaga, M. Cys139Ser mutation in dimeric nucleoside diphosphate kinase generates catalytically competent monomer (2014), Int. J. Biol. Macromol., 66, 66-73.
[Borthwick 2016] Borthwick, L.A.; Kerbiriou, M.; Taylor, C.J.; Cozza, G.; Lascu, I.; Postel, E.H.; Cassidy, D.; Trouve, P.; Mehta, A.; Robson, L.; Muimo, R. Role of interaction and nucleoside diphosphate kinase B in regulation of the cystic fibrosis transmembrane conductance regulator function by cAMP-dependent protein kinase A (2016), PLoS ONE, 11, e0149097.
[Sun 2013] Sun, J.; Singh, V.; Lau, A.; Stokes, R.W.; Obregon-Henao, A.; Orme, I.M.; Wong, D.; Av-Gay, Y.; Hmama, Z. Mycobacterium tuberculosis nucleoside diphosphate kinase inactivates small GTPases leading to evasion of innate immunity (2013), PLoS Pathog., 9, e1003499.
[Qian 2014] Qian, L.; Liu, X. Purification, characterization and structure of nucleoside diphosphate kinase from Drosophila melanogaster (2014), Protein Expr. Purif., 103, 48-55.
[Hu 2019] Hu, Y.; Jia, X.; Lu, Z.; Han, L. Characterization of crystal structure and key residues of Aspergillus fumigatus nucleoside diphosphate kinase (2019), Biochem. Biophys. Res. Commun., 511, 148-153 .
[Nguyen 2020] Nguyen, S.; Jovcevski, B.; Pukala, T.L.; Bruning, J.B. Nucleoside selectivity of Aspergillus fumigatus nucleoside-diphosphate kinase (2020), FEBS J., 288, 2398-2417 .
[Los Milagros Camara 2017] Los Milagros Camara, M.; Bouvier, L.; Reigada, C.; Digirolamo, F.A.; Saye, M.; Pereira, C.A. A novel stage-specific glycosomal nucleoside diphosphate kinase from Trypanosoma cruzi (2017), Folia Parasitol., 64, 0006 .
[Zhou 2017] Zhou, K.; Xia, J.; Wang, Y.; Ma, T.; Li, Z. A young seedling Stripe2 phenotype in rice is caused by mutation of a chloroplast-localized nucleoside diphosphate kinase 2 required for chloroplast biogenesis (2017), Genet. Mol. Biol., 40, 630-642 .
[Lim 2020] Lim, S.; Park, B.; Kim, D.; Park, S.; Yang, J.; Jung, J.; Lee, J.; Lee, J. Cloning and functional characterization of dihydroflavonol 4-reductase gene involved in anthocyanin biosynthesis of chrysanthemum (2020), Int. J. Mol. Sci., 21, 1-17 .
[Adam 2020] Adam, K.; Lesperance, J.; Hunter, T.; Zage, P. The potential functional roles of NME1 histidine kinase activity in neuroblastoma pathogenesis (2020), Int. J. Mol. Sci., 21, 3319 .
[Gross 2017] Gross, S.; Devraj, K.; Feng, Y.; Macas, J.; Liebner, S.; Wieland, T. Nucleoside diphosphate kinase B regulates angiogenic responses in the endothelium via caveolae formation and c-Src-mediated caveolin-1 phosphorylation (2017), J. Cereb. Blood Flow Metab., 37, 2471-2484 .
[Luzarowski 2017] Luzarowski, M.; Kosmacz, M.; Sokolowska, E.; Jasinska, W.; Willmitzer, L.; Veyel, D.; Skirycz, A. Affinity purification with metabolomic and proteomic analysis unravels diverse roles of nucleoside diphosphate kinases (2017), J. Exp. Bot., 68, 3487-3499 .
[Lacombe 2018] Lacombe, M.L.; Tokarska-Schlattner, M.; Boissan, M.; Schlattner, U. The mitochondrial nucleoside diphosphate kinase (NDPK-D/NME4), a moonlighting protein for cell homeostasis (2018), Lab. Invest., 98, 582-588 .
[Reigada 2020] Reigada, C.; Saye, M.; Girolamo, F.D.; Valera-Vera, E.A.; Pereira, C.A.; Miranda, M.R. Role of Trypanosoma cruzi nucleoside diphosphate kinase 1 in DNA damage responses (2020), Mem. Inst. Oswaldo Cruz, 115, e200019 .
[Dorion 2018] Dorion, S.; Rivoal, J. Plant nucleoside diphosphate kinase 1 A housekeeping enzyme with moonlighting activity (2018), Plant Signal. Behav., 13, e1475804 .